MNXR191893: reaction in the MetaNetX namespace

Reaction: Ascorbate radical + e(-) = L-ascorbate
Not balanced or not checked.

The same reaction in each source database:
- ModelSEED rxn43062: 2 H+ + Ascorbate radical + e- = L-Ascorbate
